# NOTCH
Organism: Homo sapiens
Source: Raredon 2019

Ligand -> receptor pairs (+ joins subunits):
DLL1 -> NOTCH1
DLL1 -> NOTCH2
DLL1 -> NOTCH3
DLL4 -> NOTCH1
DLL4 -> NOTCH2
DLL4 -> NOTCH3
DLL4 -> NOTCH4
JAG1 -> NOTCH1
JAG1 -> NOTCH2
JAG1 -> NOTCH3
JAG1 -> NOTCH4
JAG2 -> NOTCH1
JAG2 -> NOTCH3
NOV -> NOTCH1

Ligand-side genes: DLL1 (Delta-like protein 1); DLL4 (Delta-like protein 4); JAG1 (Protein jagged-1); JAG2 (Protein jagged-2); NOV
Receptor genes: NOTCH1 (Neurogenic locus notch homolog protein 1); NOTCH2 (Neurogenic locus notch homolog protein 2); NOTCH3 (Neurogenic locus notch homolog protein 3); NOTCH4 (Neurogenic locus notch homolog protein 4)